Curated chemical-gene interactions, Comparative Toxicogenomics Database
Organism: Rattus norvegicus

The compound results in decreased activity of protein:
- Abat (PMID 3933514)

Compound: 4-amino-5-hexynoic acid (MeSH C013785)
